D-galactose:NAD+ 1-oxidoreductase
KEGG reaction R01094

[Equation]
D-Galactose + NAD+ <=> D-Galactono-1,4-lactone + NADH + H+

[Compounds]
  NAD+ (C00003, C21H28N7O14P2)
  NADH (C00004, C21H29N7O14P2)
  H+ (C00080, H)
  D-Galactose (C00124, C6H12O6)
  D-Galactono-1,4-lactone (C03383, C6H10O6)

[Substrate-product pairs]
  NAD+ / NADH (RC00001)
  D-Galactose / D-Galactono-1,4-lactone (RC00161)

[Pathways]
  Galactose metabolism (map00052)
  Metabolic pathways (map01100)

[Enzymes]
  D-galactose 1-dehydrogenase (EC 1.1.1.48)

[Orthologs]
  D-galactose 1-dehydrogenase (gal, K00035)
  galactose dehydrogenase (galD, K22215)

[Comment]
  possibly two-step reaction (R08544+intramolecular rearrangement)

[Cross-references]
  RHEA: 21299
